iECED1_1282: Glyoxylate Metabolism
Organism: Escherichia coli ED1a
4 reactions and 4 genes.

1. Glyoxalate carboligase (GLXCL), EC 4.1.1.47
   2 Glyoxylate + H+ => 2-Hydroxy-3-oxopropanoate + CO2  (cytosol)
   Genes: gcl [ECED1_0528]
   Rhea 10138, 10139; KEGG R00013; MetaNetX MNXR100303

2. Glycerate kinase (GLYCK), EC 2.7.1.31
   ATP + (R)-Glycerate => 3-Phospho-D-glycerate + ADP + H+  (cytosol)
   Genes: glxK [ECED1_0533]
   Rhea 23518, 23519; KEGG R01514; MetaNetX MNXR100328

3. Glycolate dehydrogenase (NAD) (GLYCLTDx), EC 1.1.1.79, 1.1.1.26, 1.1.1.29
   Glyoxylate + H+ + Nicotinamide adenine dinucleotide - reduced => Glycolate + Nicotinamide adenine dinucleotide  (cytosol)
   Genes: tiaE [ECED1_4238] or ycdW [ECED1_1177]
   Rhea 18231, 18230; KEGG R00717; MetaNetX MNXR100331

4. Glycolate dehydrogenase (NADP) (GLYCLTDy), EC 1.1.1.79
   Glyoxylate + H+ + Nicotinamide adenine dinucleotide phosphate - reduced => Glycolate + Nicotinamide adenine dinucleotide phosphate  (cytosol)
   Genes: ycdW [ECED1_1177] or tiaE [ECED1_4238]
   Rhea 10995, 10994; KEGG R00465; MetaNetX MNXR100332